Recent Advances and Future Prospects of Mycosporine-like Amino Acids
Recent Advances and Future Prospects of Mycosporine-like Amino Acids. Jiahui Peng, et al. Molecules. 2023 Jul;28(14):5588. PMC10384724, F3

MAAs’ biosynthetic pathway.
